calphostin C
Rattus norvegicus, Comparative Toxicogenomics Database, MeSH C058819

Calphostin C results in decreased activity of protein:
- Edn1 (PMID 15464066)
- G6pd (PMID 19429815)
- Slc1a1 (PMID 24355585)

Calphostin C results in decreased expression of mRNA:
- Atp2a2 (PMID 10625299)

Interactions in context:
- calphostin C inhibits the reaction [ursodoxicoltaurine results in increased phosphorylation of and results in increased activity of CREB1 protein] (PMID 15861431)
- calphostin C inhibits the reaction [EGF protein results in increased phosphorylation of and results in increased activity of MAPK1 protein] (PMID 16877402)
- calphostin C inhibits the reaction [EGF protein results in increased phosphorylation of and results in increased activity of MAPK3 protein] (PMID 16877402)
- calphostin C inhibits the reaction [Asbestos, Crocidolite results in increased expression of FOS mRNA] (PMID 9242432)
- calphostin C inhibits the reaction [Asbestos, Crocidolite results in increased expression of JUN mRNA] (PMID 9242432)
- calphostin C inhibits the reaction [Carbachol results in increased phosphorylation of and results in increased activity of MAPK1 protein] (PMID 16877402)
- calphostin C inhibits the reaction [Phenylephrine results in increased phosphorylation of and results in increased activity of MAPK1 protein] (PMID 16877402)
- calphostin C inhibits the reaction [Carbachol results in increased phosphorylation of and results in increased activity of MAPK3 protein] (PMID 16877402)
- calphostin C inhibits the reaction [Phenylephrine results in increased phosphorylation of and results in increased activity of MAPK3 protein] (PMID 16877402)
- calphostin C inhibits the reaction [Clofibrate results in increased expression of PPARA mRNA] (PMID 11701232)
- calphostin C inhibits the reaction [pirinixic acid results in increased expression of PPARA mRNA] (PMID 11701232)
- calphostin C inhibits the reaction [Heptachlor affects the localization of PRKCA protein] (PMID 14678745)
- calphostin C inhibits the reaction [Tetradecanoylphorbol Acetate affects the localization of PRKCA protein] (PMID 14678745)
- calphostin C inhibits the reaction [Heptachlor affects the localization of PRKCD protein] (PMID 14678745)
- calphostin C inhibits the reaction [Tetradecanoylphorbol Acetate affects the localization of PRKCD protein] (PMID 14678745)
- calphostin C inhibits the reaction [Progesterone results in increased activity of SLC1A1 protein] (PMID 23602688)

Effects on cell and tissue processes:
- calphostin C promotes the reaction [Gentamicins results in increased cell death], in Cochlea, Hair Cells, Auditory, Cells, Cultured (PMID 17053865)
- calphostin C inhibits the reaction [Phenylephrine results in increased vasoconstriction], in Lung (PMID 17179254)
- [Monocrotaline co-treated with calphostin C] inhibits the reaction [Propofol results in increased vasoconstriction], in Lung (PMID 17179254)
